Pathway figure: Suppression of Interferon Response and Antiviral Strategies of Bunyaviruses
Paper: Suppression of Interferon Response and Antiviral Strategies of Bunyaviruses. Yingying He, et al. Trop Med Infect Dis. 2024 Sep;9(9). PMC11435552, F1
Candidate Homo sapiens genes, from OCR of the figure and alias matching: TLR3, MAVS, HP, TRAF3, TRAF6, TBK1, RIOK3, IRF7, IRF3, GC, IRAK1, IRAK4, IH, MYD88, ISG20, ISG15

Caption: Anti-viral IFN response pathways and known suppression mechanisms of it in the order Bunyavirales
